# The Plastid Outer Envelope Porin of 24 kDa (OEP24) Family (TC 1.B.28)

Transporter Classification Database family. Class 1: Channels/Pores; subclass 1.B: β-Barrel Porins. Superfamily: Outer Membrane Pore-forming Protein III (OMPP-III) Superfamily. 8 transport systems.

1.B.28.1.1  High conductance chloroplast outer envelope OEP24 porin (Pohlmeyer et al. 1998).
  Example: OEP24 of Pisum sativum [Plants]
  Substrates: molecule
  Protein: OEP24 (O49929) - Outer envelope pore protein 24, chloroplastic - Pisum sativum (Garden pea) (Lathyrus oleraceus) - Cell outer membrane / Multi-pass membrane protein

1.B.28.1.2  OEP24 homologue
  Example: OEP24 homologue of Selaginella moellendorffii [Plants]
  Substrates: molecule
  Protein: D8RDE4 - Putative uncharacterized protein - Selaginella moellendorffii (Spikemoss)

1.B.28.1.3  OEP24 homologue
  Example: OEP24 homologue of Chlorella variabilis [Green algae]
  Substrates: molecule
  Protein: CHLNCDRAFT_142027 (E1Z7K6) - Expressed protein - Chlorella variabilis (Green alga)

1.B.28.1.4  Oep24 of 213 aas. High-conductance voltage-dependent solute channel with a slight selectivity for cations, transporting triosephosphates, dicarboxylic acids, ATP, inorganic phosphate (Pi), sugars, and positively or negatively charged amino acids. The central mitochondrial components that mediate the import of yeast β-barrel proteins can deal with precursors of chloroplast β-barrel proteins (Ulrich et al. 2012). Targeting and surface recognition of mitochondrial β-barrel proteins in yeast, humans and plants depends on the hydrophobicity of the last β-hairpin of the β-barrel, but the presence of a hydrophilic amino acid at the C-terminus of the penultimate β-strand is also required for mitochondrial targeting (Klinger et al. 2019).
  Example: Oep24 of Arabidopsis thaliana (Mouse-ear cress)
  Protein: OEP24A (Q1H5C9) - Outer envelope pore protein 24A, chloroplastic - Arabidopsis thaliana (Mouse-ear cress) - 1 TMS - Plastid / Multi-pass membrane protein

1.B.28.2.1  Putative OEP24 homologue of 286 aas
  Example: OEP24 homologue of Coccomyxa subellipsoidea [Plants]
  Protein: COCSUDRAFT_67335 (I0YPQ7) - Uncharacterized protein - Coccomyxa subellipsoidea C-169

1.B.28.2.2  Uncharacterized protein of 279 aas
  Example: UP of Chlamydomonas sp. UWO 241
  Protein: KAG1661595.1 - hypothetical protein FOA52_000770 - Chlamydomonas sp. UWO 241

1.B.28.2.3  Uncharacterized protein of 223 aas
  Example: UP of Nannochloris sp. 'desiccata'
  Protein: E1Z8N5 - Nannochloris sp.

1.B.28.2.4  Uncharacterized protein of 295 aas
  Example: UP of Myrmecia bisecta
  Protein: KAK9824139.1 - hypothetical protein WJX72_008067 [[Myrmecia] bisecta] - [Myrmecia] bisecta